9-phenanthrol
Gallus gallus, Comparative Toxicogenomics Database, MeSH C091375

Interactions in context:
- 9-phenanthrol inhibits the reaction [[6-fluorotestosterone co-treated with Norgestrel] binds to and results in increased activity of AR protein] (PMID 33049310)
- 9-phenanthrol binds to and results in decreased activity of ESR1 protein (PMID 33049310)
